EGFR roles in liver regeneration and fibrosis
EGF receptor in organ development, tissue homeostasis and regeneration. Claudia Tito, et al. J Biomed Sci. 2025;32(NA). PMC11837477, F5

The EGFR roles in liver regeneration and fibrosis. This figure illustrates the multifaceted role of the epidermal growth factor receptor (EGFR) in both liver regeneration after injury and the development of liver fibrosis. A, B, C: EGFR Activation Promotes Liver Regeneration. A The ZBTB20 gene promotes the activation of EGFR and AKT signalling pathways, contributing to liver regeneration. B P2Y2R, a G protein-coupled receptor, activates EGFR upon binding to extracellular ATP. This activation increases phosphorylated ERK (p-ERK) levels and promotes cellular proliferation. C During liver regeneration, various ligands such as HB-EGF, TGF-α, AREG, and epiregulin become elevated. These ligands bind to EGFR, leading to the activation of downstream signalling pathways that promote cell proliferation and ultimately liver regeneration. D, E: EGFR and Liver Fibrosis. D Accumulation of bile acids (BAs) triggers EGFR transactivation, which in turn activates the MAPK/ERK and JNK signalling pathways. These pathways are involved in repressing Cyp7a1, a gene that regulates BA synthesis. Additionally, BAs activate the FXR-SOCS3 pathway, leading to STAT3 inhibition. This allows for the transcription of AREG and other genes by nuclear EGFR. E EGFR activation can induce the expression of genes involved in lipogenesis, a process that contributes to non-alcoholic fatty liver disease (NAFLD). NAFLD can progress to non-alcoholic steatohepatitis (NASH), fibrosis, cirrhosis, and even hepatocellular carcinoma

Text mining of the figure suggests these Homo sapiens genes: HBEGF, TGFA, AREG, ZBTB20, ADAM17, BAS, EGFR, SRC, CYP7A1, PDK1, STAT3
